MNXR137685: Peptidoglyan subunit crosslinking reaction

Reaction: D-alanine + Peptidoglycan subunit crosslinked = Peptidoglycan subunit of Escherichia coli
Not balanced or not checked.

The same reaction in each source database:
- ModelSEED rxn13737 (Peptidoglyan subunit crosslinking reaction; PEPTIDOXe): PeptidoglycansubunitofEscherichiacoli = D-Alanine + Peptidoglycan subunit crosslinked
